pentabromodiphenyl ether
Homo sapiens, Comparative Toxicogenomics Database, MeSH C086401

Pentabromodiphenyl ether analog results in increased expression of mRNA:
- ACBD3, ADPRM, AHCYL1, AHR, AHSA2P, AKAP17A, ALDH8A1, AOC2, APOE, ARG2, ARHGEF7, ARK2N, ARL5B, ASNS, ATF3, ATL2, BAG2, BCL10, BHLHE40, BHLHE41, BIRC3, BLOC1S3, BLZF1, BNIP1, C10orf88, C1orf54, C1QTNF1, C9orf72, CALML4, CARD18, CCDC170, CCN1, CCNB1IP1, CCNL1, CCNO, CCNT1, CCT6A2P, CDR2, CEBPD, CEBPG, CEP83, CHAC1, CHST7, CIRBP, CITED2, CLEC4A, CLK1, CLK3, CLK4, COL8A2, CPEB2, CPEB4, CREBRF, CREBZF, CSNK1A1, CTTN, CXADR, CYP1B1, DDIT3, DDX17, DENND5B, DNAJB9, DUSP4, EGR1, EIF2AK3, EIF3B, EPB41L4A-AS1, ERC2, ETV5, FAM76B, TSLIG3A, FBN2, FBXO45, FEM1B, FHL2, FKBP11, FNIP1, FOSL2, FOXO3, FSD1L, FUS, FZD10, GADD45A, GAS5, GFPT1, GMPPB, GOLGA4, GOLPH3L, GOSR2, GPC4, GUCA1B, GUSBP1, HAPSTR1, HBP1, HK2, HLF, HS3ST3A1, HSPA5, HSPBAP1, HSPD1, IFRD1, IRF2BP2, JMJD6, JMY, KDELR2, KLF9, KLHL24, KLHL28, KYAT1, LARP1B, LATS2, LCORL, LEAP2, LINC00115, LINC02693, LPP, MAFF, MALAT1, MARS1, MBNL2, MCEE, MCTP2, MEF2D, MPHOSPH8, MRPL39, MTHFD1L, MTSS1, MX1, MXD1, MYL6, N4BP2L2, NEAT1, NFIL3, NFKBIB, NFXL1, NHSL1, NPR3, NR1H4, NR4A1, NR4A2, NSD3, NUP58, OCIAD1, OR7D2, PACRGL, PARD3, PDCD5, PDXDC1, PER1, PGM2L1 (PMID 19095052)
- PGM3, PHC3, PIM1, PLD6, PPP1R15A, PROX1, PRPSAP1, PRRC1, PSMA3, PTP4A1, RABGGTB, RAPGEF4, RASSF1, RBM15, RBM26, RBM33, RND3, RNF113A, RORA, RPL31, RPL37, RSBN1, RSRC2, RSRP1, SARNP, SARS1, SDE2, SEC24A, SERAC1, SESN2, SFXN3, SGCD, SHMT2, SLC22A15, SLC25A25, SLC3A2, SLC7A11, SMIM7, SNHG1, SNHG10, SNHG12, SNHG32, SNHG8, SNRPA1, SOX30, SPRY2, SRP54, ST3GAL1, STX3, SYNE1, TAF1D, TANC2, TARDBP, TBC1D22A, TBL2, FYRD1, TDH, TICAM2, TIPARP, TLN1, TMEM39A, TMEM50B, TNFSF13B, TRIB1, TRIB3, TRNAU1AP, TTBK2, U2AF1L4, UAP1L1, UFM1, UHRF2, URB1, VCPKMT, WHRN, WRNIP1, XBP1, XRN1, YARS1, YRDC, ZBTB10, ZBTB2, ZBTB21, ZBTB43, ZFAND2A, ZNF133, ZNF24, ZNF26, ZNF277, ZNF280B, ZNF396, ZNF432, ZNF550, ZNF595, ZNF836, ZRSR2P1, ZSCAN18, ZXDC (PMID 19095052)

Pentabromodiphenyl ether analog results in decreased expression of mRNA:
- ABCB9, ADRA2A, AQP11, ARHGAP11A, ARHGEF39, ARMH4, ARSB, ASB4, ATPAF1, ATPSCKMT, B4GALT5, BLOC1S1, BMP2K, BRD7, BRI3BP, C11orf87, CACNA1G, CALM3, CARD6, CCNF, CD59, CD83, CDC25C, CDH11, CDKN2B, CEMIP, CEMIP2, CTSC, CXCR4, DHFR2, DIPK1A, DKK1, DOLK, DPY19L1, DTNA, EFNA3, ELAC1, ELP6, F2R, FASTKD5, FITM2, FOXE1, FZD1, GALNT4, GATM, GPR183, GPR22, GPR61, GPRC5A, HDAC1, HDAC8, HOXA11-AS, HSPA2, IFT70B, JMJD4, KCNB1, KCTD1, KIF1B, LMNB1, LNPEP, MAN2C1, MARCKSL1, MAT2A, MED13, MEG3, MYORG, NAP1L2, NAT1, NCOA5, NDP, NEXMIF, NOTCH3, NRGN, NT5DC2, NTAN1, OGFRL1, PCDH18, PCTP, PDK2, PDK3, PHTF1, PIAS2, PPP2R1B, PRDM2, PROS1, PRRT3, PRSS35, PTGR1, RAB15, RBM12, RCAN3, RNF170, SETMAR, SLC16A10, SLC25A1, SLC27A4, SLC40A1, SLC4A8, SPC24, SREBF1, SRGAP1, ST8SIA4, FASTKD4, TESC, TFDP1, TMEM165, FAABTP, TMEM51, TNRC18, TOMM40L, TOR1AIP2, TRAM1L1, TSEN2, TSHZ3, TTPAL, TXNIP, UTP23, VSTM4, ZC3H10, ZDHHC12, ZNF341, ZNF37A, ZNF451, ZNF488, ZNF551, ZNF559, ZNF594, ZNF681, ZNF708, ZNF709, ZNF780A, ZNF780B, ZNF83, ZNF91, ZNRF1 (PMID 19095052)

Pentabromodiphenyl ether results in decreased expression of mRNA:
- TG, TPO, TSHR (PMID 28644858)
- DHCR24, TXNIP (PMID 19858236)
- MIRLET7C (PMID 26252056)

Pentabromodiphenyl ether affects the secretion of protein:
- CXCL8, IL10, IL1B, IL6, TNF (PMID 27128973)

Pentabromodiphenyl ether results in increased activity of protein:
- CASP3, CASP8, CASP9 (PMID 18453545)
- NR1I2 (PMID 17324954)

Pentabromodiphenyl ether results in increased expression of protein:
- CXCL8, ICAM1, IL6 (PMID 24184330)

Pentabromodiphenyl ether results in increased expression of mRNA:
- TP53, TXN, TXN2 (PMID 19858236)

Pentabromodiphenyl ether analog binds to protein:
- SERPINA7, TTR (PMID 20804816)

Pentabromodiphenyl ether results in decreased expression of protein:
- TXNIP, TXNRD2 (PMID 19858236)

Pentabromodiphenyl ether affects the localization of protein:
- BAX (PMID 18453545)

Pentabromodiphenyl ether results in increased phosphorylation of protein:
- EGFR (PMID 24184330)

Pentabromodiphenyl ether analog results in decreased activity of protein:
- IYD (PMID 24012475)

Pentabromodiphenyl ether results in decreased activity of protein:
- SLC18A2 (PMID 23287494)

Interactions in context:
- pentabromodiphenyl ether inhibits the reaction [Dihydrotestosterone results in increased activity of AR protein] (PMID 16005038)
- 2-methyl-2H-pyrazole-3-carboxylic acid (2-methyl-4-o-tolylazophenyl)amide inhibits the reaction [pentabromodiphenyl ether results in increased expression of CXCL8 protein] (PMID 24184330)
- RTKI cpd inhibits the reaction [pentabromodiphenyl ether results in increased expression of CXCL8 protein] (PMID 24184330)
- SB 203580 inhibits the reaction [pentabromodiphenyl ether results in increased expression of CXCL8 protein] (PMID 24184330)
- 2-methyl-2H-pyrazole-3-carboxylic acid (2-methyl-4-o-tolylazophenyl)amide inhibits the reaction [pentabromodiphenyl ether results in increased expression of IL6 protein] (PMID 24184330)
- RTKI cpd inhibits the reaction [pentabromodiphenyl ether results in increased expression of IL6 protein] (PMID 24184330)
- SB 203580 inhibits the reaction [pentabromodiphenyl ether results in increased expression of IL6 protein] (PMID 24184330)
- pentabromodiphenyl ether inhibits the reaction [SLCO1B1 results in increased import of estradiol-17 beta-glucuronide] (PMID 20176623)
- SLCO1B1 results in increased import of pentabromodiphenyl ether (PMID 20176623)
- pentabromodiphenyl ether inhibits the reaction [SLCO1B3 results in increased import of estradiol-17 beta-glucuronide] (PMID 20176623)
- SLCO1B3 results in increased import of pentabromodiphenyl ether (PMID 20176623)
- pentabromodiphenyl ether inhibits the reaction [SLCO2B1 results in increased import of estrone sulfate] (PMID 20176623)
- SLCO2B1 results in increased import of pentabromodiphenyl ether (PMID 20176623)
- pentabromodiphenyl ether inhibits the reaction [TSHB protein results in increased secretion of TG protein] (PMID 28644858)
- pentabromodiphenyl ether analog inhibits the reaction [Triiodothyronine binds to THRA protein] (PMID 23402801)
- pentabromodiphenyl ether analog inhibits the reaction [Triiodothyronine binds to THRB protein] (PMID 23402801)

Effects on cell and tissue processes:
- Dizocilpine Maleate inhibits the reaction [pentabromodiphenyl ether results in increased activation of cysteine-type endopeptidase activity involved in apoptotic process], in Cell Line, Tumor (PMID 18453545)
- pentabromodiphenyl ether results in increased activation of cysteine-type endopeptidase activity involved in apoptotic process, in Cell Line, Tumor (PMID 18453545)
- pentabromodiphenyl ether results in increased calcium-mediated signaling using intracellular calcium source, in Cell Line, Tumor (PMID 18453545)
- pentabromodiphenyl ether affects cell death, in Leukocytes, Mononuclear (PMID 27128973)
- pentabromodiphenyl ether results in increased mitochondrial depolarization, in Myeloid Progenitor Cells (PMID 31404653)
- pentabromodiphenyl ether results in increased neuron death, in Brain, Neurons, Cell Line, Tumor (PMID 23287494)
- pentabromodiphenyl ether results in increased positive regulation of release of cytochrome c from mitochondria, in Cell Line, Tumor (PMID 18453545)
- pentabromodiphenyl ether results in decreased thyroid-stimulating hormone-secreting cell differentiation, in Thyroid Gland, Cells, Cultured (PMID 28644858)
